Proteomic changes observed following Pi refeeding in Arabidopsis shoots and roots
Phosphate Resupply Differentially Impacts the Shoot and Root Proteomes of Arabidopsis thaliana Seedlings. Milena A. Smith, et al. Plant Cell Environ. 2025 Dec 10;49(3). PMC12873507, F5

Summary of proteomic changes observed following Pi refeeding in Arabidopsis shoots and roots. AOX, alternative oxidase; ETC, electron transport chain; GAD, glutamate decarboxylase; G6PD, glucose 6‐P dehydrogenase; GDPD, glycerophosphodiester phosphodiesterase; MGD, monogalactosyldiacylglycerol synthase; NPC, non‐specific phospholipase; OPPP, oxidative pentose phosphate pathway; PAH, phosphatidate phosphatase; PAP, purple acid phosphatase; 6PGL, 6‐phosphogluconolactonase; PHT, Pi transporter; PL, phospholipase; PPC, plant type PEP carboxylase; RNS, ribonuclease; SDQ, sulfoquinovosyl diacylglycerol; TCA, tricarboxylic acid. Created in https://BioRender.com. [Color figure can be viewed at wileyonlinelibrary.com]
